Curated chemical-gene interactions, Comparative Toxicogenomics Database
Organism: Homo sapiens

Interactions in context:
- CES1 protein results in increased chemical synthesis of the compound (PMID 20097249)
- [CES1 protein results in increased hydrolysis of Methylphenidate] which results in increased chemical synthesis of the compound (PMID 20097249)

Compound: ritalinic acid (MeSH C009189)
